Forssman hapten (cpd02997) in ModelSEED biochemistry

formula C53H92N3O28R, charge 0, mass 1219.0; SMILES *C(=O)N[C@@H](CO[C@@H]1O[C@H](CO)[C@@H](O[C@@H]2O[C@H](CO)[C@H](O[C@H]3O[C@H](CO)[C@H](O)[C@H](O[C@@H]4O[C@H](CO)[C@H](O)[C@H](O[C@@H]5O[C@H](CO)[C@H](O)[C@H](O)[C@H]5NC(C)=O)[C@H]4NC(C)=O)[C@H]3O)[C@H](O)[C@H]2O)[C@H](O)[C@H]1O)[C@H](O)/C=C/CCCCCCCCCCCCC

Synonyms: N-acetyl-D-galactosaminyl-N-acetyl-D-galactosaminyl-1,3-D- galactosyl-1,4-D-galactosyl-1,4-D-glucosylceramide; FORSSMAN-HAPTEN; Forssman globoside; GalNAc-alpha1->3GalNAc-beta1->3Gal-alpha1->4Gal-beta1->4Glc-beta1- >1'Cer; GalNAc-alpha1->3GalNAc-beta1->3Gal-alpha1->4Gal-beta1->4Glc-beta1->1'Cer; GalNAc-alpha1->3GalNAc-beta1->3Gal-alpha1->4LacCer; N-Acetyl-D-galactosaminyl-N-Acetyl-D-galactosaminyl-1,3-D- galactosyl-1,4-D-galactosyl-1,4-D-glucosylceramide; N-Acetyl-D-galactosaminyl-N-Acetyl-D-galactosaminyl-1,3-D-galactosyl-1,4-D-galactosyl-1,4-D-glucosylceramide

KEGG C04925; MetaCyc FORSSMAN-HAPTEN

Formed in:
- UDP-N-acetyl-D-galactosamine + Globoside <=> UDP + H+ + Forssman hapten (rxn02920, EC 2.4.1.88)
- N-Acetyl-D-chondrosamine + Globoside <=> H2O + Forssman hapten (rxn02921, EC 3.2.1.49)
- Globoside + N-Acetyl-beta-D-galactosamine <=> H2O + Forssman hapten (rxn15450, EC 3.2.1.49)
- Globoside + UDP-GalNAc <=> UDP + H+ + Forssman hapten (rxn42491, EC 2.4.1.88)